Estradiol (part 13 of 36)
Homo sapiens, Comparative Toxicogenomics Database, MeSH D004958

- ESR1 protein alternative form inhibits the reaction [Estradiol results in increased expression of TFF1 mRNA] (PMID 20302909)
- ESR1 protein alternative form promotes the reaction [Estradiol results in decreased expression of KRT18 protein] (PMID 35044086)
- ESR1 protein alternative form promotes the reaction [Estradiol results in increased expression of SNAI1 protein] (PMID 35044086)
- ESR1 protein alternative form promotes the reaction [Estradiol results in increased expression of SNAI2 protein] (PMID 35044086)
- ESR1 protein alternative form promotes the reaction [Estradiol results in increased expression of VIM protein] (PMID 35044086)
- ESR1 protein inhibits the reaction [Estradiol inhibits the reaction [Fenofibrate inhibits the reaction [ESR1 protein binds to PPARA protein]]] (PMID 29134746)
- ESR1 protein inhibits the reaction [Estradiol results in increased expression of GREB1 mRNA] (PMID 23384675)
- ESR1 protein inhibits the reaction [Estradiol results in increased expression of PGR mRNA] (PMID 23384675)
- ESR1 protein inhibits the reaction [Estradiol results in increased expression of PRSS23 mRNA] (PMID 23384675)
- ESR1 protein inhibits the reaction [Estradiol results in increased expression of TFF1 mRNA] (PMID 23384675)
- ESR1 protein promotes the reaction [Estradiol inhibits the reaction [Potassium results in increased secretion of gamma-Aminobutyric Acid]] (PMID 19211896)
- ESR1 protein promotes the reaction [Estradiol results in decreased expression of MIR21 mRNA] (PMID 22403704)
- ESR1 protein promotes the reaction [Estradiol results in increased expression of FOS protein] (PMID 25616260)
- ESR1 protein promotes the reaction [Estradiol results in increased expression of FOXM1 mRNA] (PMID 20208560)
- ESR1 protein promotes the reaction [Estradiol results in increased expression of FOXM1 protein] (PMID 20208560)
- ESR1 protein promotes the reaction [Estradiol results in increased expression of GLS protein] (PMID 27514991)
- ESR1 protein promotes the reaction [Estradiol results in increased expression of SERPINA6 protein] (PMID 16551731)
- ESR1 protein promotes the reaction [Estradiol results in increased expression of SERPINB9 mRNA] (PMID 17237823)
- ESR1 protein promotes the reaction [Estradiol results in increased expression of SHBG protein] (PMID 16551731)
- ESR1 protein promotes the reaction [Estradiol results in increased phosphorylation of and results in increased activity of NOS3 protein] (PMID 18296501)
- ESR1 protein promotes the reaction [Estradiol results in increased phosphorylation of MAPK1 protein] (PMID 20372779)
- ESR1 protein promotes the reaction [Estradiol results in increased phosphorylation of MAPK3 protein] (PMID 20372779)
- ESR1 protein results in increased susceptibility to Estradiol (PMID 29134746, 29890199)
- [ESR1 protein results in increased susceptibility to Estradiol] which results in increased abundance of Superoxides (PMID 23000059)
- ESR2 affects the reaction [Estradiol affects the expression of ESR1 mRNA] (PMID 19434490)
- Estradiol affects the reaction [daidzein metabolite affects the activity of ESR1 protein] (PMID 16965913)
- Estradiol affects the reaction [Equol affects the activity of ESR1 protein] (PMID 16965913)
- Estradiol affects the reaction [ESR1 protein binds to HELZ2 protein] (PMID 29389661)
- Estradiol affects the reaction [ESR1 protein binds to HR protein] (PMID 29389661)
- Estradiol affects the reaction [ESR1 protein binds to ITGB3BP protein] (PMID 29389661)
- Estradiol affects the reaction [ESR1 protein binds to NCOR1 protein] (PMID 29389661)
- Estradiol affects the reaction [ESR1 protein binds to NELFB protein] (PMID 29389661)
- Estradiol affects the reaction [ESR1 protein binds to NR0B2 protein] (PMID 29389661)
- Estradiol affects the reaction [ESR1 protein binds to PELP1 protein] (PMID 29389661)
- Estradiol affects the reaction [ESR1 protein binds to PROX1 protein] (PMID 29389661)
- Estradiol affects the reaction [ESR1 protein binds to TRERF1 protein] (PMID 29389661)
- Estradiol affects the reaction [kaempferol results in increased activity of ESR1 protein] (PMID 16118406)
- Estradiol affects the reaction [O-desmethylangolensin affects the activity of ESR1 protein] (PMID 16965913)
- Estradiol affects the reaction [Quercetin results in increased activity of ESR1 protein] (PMID 16118406)
- Estradiol affects the reaction [tetrahydrodaidzein affects the activity of ESR1 protein] (PMID 16965913)
- Estradiol analog promotes the reaction [ESR1 protein modified form binds to NCOA1 protein modified form] (PMID 23383871)
- Estradiol analog promotes the reaction [ESR1 protein modified form binds to NRIP1 protein modified form] (PMID 23383871)
- Estradiol binds to and affects the folding of and results in increased activity of ESR1 protein (PMID 17872378)
- Estradiol binds to and affects the folding of ESR1 protein (PMID 27721470)
- Estradiol binds to and results in increased activity of ESR1 protein (PMID 10397250, 11014220, 11174852)
- [Estradiol binds to and results in increased activity of ESR1 protein] which results in increased expression of HSPB1 mRNA (PMID 11174852)
- Estradiol binds to and results in increased expression of ESR1 protein (PMID 32234386)
- [Estradiol binds to ESR1 protein] which affects the folding of ESR1 protein (PMID 16216903)
- [Estradiol binds to ESR1 protein] which binds to NCOA2 protein (PMID 15123288)
- [Estradiol co-treated with [aluminum chlorhydrate results in increased abundance of Aluminum]] results in increased expression of ESR1 protein (PMID 31945389)
- [Estradiol co-treated with bisphenol A] results in increased expression of ESR1 mRNA (PMID 29783106)
- [Estradiol co-treated with Dexamethasone] results in decreased expression of ESR1 mRNA (PMID 23183181)
- [Estradiol co-treated with Dexamethasone] results in decreased expression of ESR1 protein (PMID 23183181)
- [Estradiol co-treated with ESR1 protein] results in increased activity of NCOA2 protein (PMID 28248286)
- [Estradiol co-treated with ESR1 protein] results in increased expression of HSP90B1 protein (PMID 19269315)
- [Estradiol co-treated with ESR1 protein] results in increased expression of HSPA5 protein (PMID 19269315)
- [Estradiol co-treated with ESR1 protein] results in increased expression of KCNH1 mRNA (PMID 19351862)
- [Estradiol co-treated with ESR1 protein] results in increased expression of LTF mRNA (PMID 21783566)
- [Estradiol co-treated with ESR1 protein] results in increased expression of NOS3 mRNA (PMID 14742696)
- [Estradiol co-treated with ESR1 protein] results in increased expression of PTGS2 mRNA (PMID 19347870)
- [Estradiol co-treated with ESR1] results in increased expression of MCP1 mRNA (PMID 36142876)
- [Estradiol co-treated with ESR1] results in increased expression of NOS2 mRNA (PMID 11583108)
- [Estradiol co-treated with ESR1] results in increased expression of NOS3 mRNA (PMID 11583108)
- [Estradiol co-treated with ESR1] results in increased expression of TIMP1 mRNA (PMID 36142876)
- [Estradiol co-treated with Fulvestrant co-treated with ESR1 protein] results in increased expression of KCNH1 mRNA (PMID 19351862)
- [Estradiol co-treated with Genistein co-treated with o,p'-DDT] affects the expression of ESR1 mRNA (PMID 11922773)
- [Estradiol co-treated with (+)-JQ1 compound] results in decreased expression of ESR1 mRNA (PMID 25721606)
- [Estradiol co-treated with (+)-JQ1 compound] results in decreased expression of ESR1 protein (PMID 25721606)
- [Estradiol co-treated with [sodium arsenite results in increased abundance of Arsenic]] results in decreased expression of ESR1 mRNA (PMID 35747940)
- [Estradiol co-treated with Tamoxifen co-treated with ESR1 protein] results in increased expression of KCNH1 mRNA (PMID 19351862)
- [Estradiol co-treated with Tetrachlorodibenzodioxin] promotes the reaction [ESR1 protein binds to GREB1 promoter] (PMID 24299737)
- [Estradiol co-treated with Tetrachlorodibenzodioxin] promotes the reaction [ESR1 protein binds to TFF1 promoter] (PMID 24299737)
- [Estradiol co-treated with Tetrachlorodibenzodioxin] results in decreased expression of and results in increased degradation of ESR1 protein (PMID 12612060)
- [Estradiol co-treated with Tetrachlorodibenzodioxin] results in increased ubiquitination of ESR1 protein (PMID 12612060)
- [Estradiol co-treated with TGFB1 protein] results in decreased expression of ESR1 mRNA (PMID 30165855)
- Estradiol inhibits the reaction [16 alpha-iodoestradiol binds to ESR1 protein] (PMID 9048584)
- Estradiol inhibits the reaction [2-amino-1-methyl-6-phenylimidazo(4,5-b)pyridine binds to ESR1 protein] (PMID 16533016)
- Estradiol inhibits the reaction [Coumestrol binds to ESR1 protein] (PMID 30143207)
- Estradiol inhibits the reaction [ESR1 protein binds to GSK3B protein] (PMID 26990689)
- Estradiol inhibits the reaction [ESR1 protein binds to GSN protein] (PMID 29389661)
- Estradiol inhibits the reaction [ESR1 protein binds to MEN1 protein] (PMID 29389661)
- Estradiol inhibits the reaction [ESR1 protein binds to MGMT protein] (PMID 29389661)
- Estradiol inhibits the reaction [ESR1 protein binds to MTA1 protein] (PMID 29389661)
- Estradiol inhibits the reaction [[ESR1 protein binds to NCOR1 protein] which binds to TFF1 promoter] (PMID 17157789)
- Estradiol inhibits the reaction [ESR1 protein binds to PAK6 protein] (PMID 29389661)
- Estradiol inhibits the reaction [ESR1 protein binds to PHB2 protein] (PMID 18997820)
- Estradiol inhibits the reaction [ESR1 protein binds to PRAME protein] (PMID 29389661)
- Estradiol inhibits the reaction [ESR1 protein binds to STUB1 protein] (PMID 16037132)
- Estradiol inhibits the reaction [ESR1 protein binds to TGFB1I1 protein] (PMID 29389661)
- Estradiol inhibits the reaction [ESR1 protein inhibits the reaction [Fenofibrate inhibits the reaction [ESR1 protein binds to PPARA protein]]] (PMID 29134746)
- Estradiol inhibits the reaction [Fenofibrate inhibits the reaction [ESR1 protein binds to PPARA protein]] (PMID 29134746)
- Estradiol inhibits the reaction [royal jelly binds to ESR1 protein] (PMID 17287592)
- Estradiol inhibits the reaction [Tamoxifen inhibits the reaction [bisphenol A results in decreased expression of ESR1 protein]] (PMID 31681507)
- Estradiol promotes the reaction [Arsenic Trioxide results in decreased expression of ESR1 mRNA] (PMID 15283693)
- Estradiol promotes the reaction [Arsenic Trioxide results in decreased expression of ESR1 protein] (PMID 15283693)
- Estradiol promotes the reaction [cobaltous chloride results in decreased expression of ESR1 mRNA] (PMID 12746304)
- Estradiol promotes the reaction [cobaltous chloride results in decreased expression of ESR1 protein] (PMID 12746304)
- Estradiol promotes the reaction [cupric chloride results in decreased expression of ESR1 mRNA] (PMID 12746304)
- Estradiol promotes the reaction [cupric chloride results in decreased expression of ESR1 protein] (PMID 12746304)
- Estradiol promotes the reaction [Cycloheximide results in decreased expression of ESR1 protein] (PMID 24586459)
- Estradiol promotes the reaction [ESR1 protein alternative form binds to ESR1 protein alternative form] (PMID 19233257)
- Estradiol promotes the reaction [ESR1 protein binds to and results in increased activity of NCOA2 protein] (PMID 28807876)
- Estradiol promotes the reaction [ESR1 protein binds to ESR1 promoter] (PMID 19620290, 19620290)
- Estradiol promotes the reaction [ESR1 protein binds to ESR1 protein] (PMID 15713566, 18026938, 20061804)
- Estradiol promotes the reaction [ESR1 protein binds to ESR2 protein] (PMID 20061804)
- Estradiol promotes the reaction [ESR1 protein binds to EZH2 promoter] (PMID 25088689)
- Estradiol promotes the reaction [ESR1 protein binds to FOXM1 promoter] (PMID 20208560)
- Estradiol promotes the reaction [[ESR1 protein binds to FOXM1 promoter] which results in increased expression of FOXM1 mRNA] (PMID 20208560)
- Estradiol promotes the reaction [ESR1 protein binds to GNAQ protein] (PMID 23665804, 29389661, 32088792)
- Estradiol promotes the reaction [ESR1 protein binds to GREB1 enhancer] (PMID 20068169, 20846786, 23583297)
- Estradiol promotes the reaction [ESR1 protein binds to GREB1 promoter] (PMID 23019147, 24299737, 25721606)
- Estradiol promotes the reaction [ESR1 protein binds to H19 gene] (PMID 17962382)
- Estradiol promotes the reaction [ESR1 protein binds to HELZ2 protein] (PMID 32088792)
- Estradiol promotes the reaction [ESR1 protein binds to HOXA10 gene] (PMID 15890768)
- Estradiol promotes the reaction [ESR1 protein binds to HOXA10 promoter] (PMID 15236964)
- Estradiol promotes the reaction [ESR1 protein binds to HOXB9 promoter] (PMID 27182052)
- Estradiol promotes the reaction [ESR1 protein binds to HOXC6 promoter] (PMID 25725483)
- Estradiol promotes the reaction [ESR1 protein binds to HSF2 protein] (PMID 17395694)
- Estradiol promotes the reaction [ESR1 protein binds to HSPB1 promoter] (PMID 11174852, 19698761)
- Estradiol promotes the reaction [[ESR1 protein binds to HSPB1 promoter] which results in increased expression of HSPB1 mRNA] (PMID 11174852)
- Estradiol promotes the reaction [ESR1 protein binds to HSPB8 promoter] (PMID 22071320)
- Estradiol promotes the reaction [ESR1 protein binds to IGF1 promoter] (PMID 17872375)
- Estradiol promotes the reaction [ESR1 protein binds to IGF1R protein] (PMID 19815064, 23094148)
- Estradiol promotes the reaction [ESR1 protein binds to ILK protein] (PMID 29389661, 32088792)
- Estradiol promotes the reaction [ESR1 protein binds to JMJD1C protein] (PMID 29389661)
- Estradiol promotes the reaction [ESR1 protein binds to JUND promoter] (PMID 23019147)
- Estradiol promotes the reaction [ESR1 protein binds to JUN protein] (PMID 17395694)
- Estradiol promotes the reaction [ESR1 protein binds to KAT5 protein] (PMID 29389661, 32088792)
- Estradiol promotes the reaction [ESR1 protein binds to KLRC1 gene] (PMID 17962382)
- Estradiol promotes the reaction [ESR1 protein binds to KLRC3 gene] (PMID 17395694)
- Estradiol promotes the reaction [ESR1 protein binds to KMT2B protein] (PMID 29389661)
- Estradiol promotes the reaction [ESR1 protein binds to KMT2D protein] (PMID 32088792)
- Estradiol promotes the reaction [ESR1 protein binds to LCN2 promoter] (PMID 19698761)
- Estradiol promotes the reaction [ESR1 protein binds to LCOR protein] (PMID 23665804, 29389661, 32088792)
- Estradiol promotes the reaction [ESR1 protein binds to LLGL2 gene] (PMID 17962382)
- Estradiol promotes the reaction [ESR1 protein binds to MAP4K3 promoter] (PMID 23019147)
- Estradiol promotes the reaction [ESR1 protein binds to MED1 protein] (PMID 29389661, 32088792)
- Estradiol promotes the reaction [ESR1 protein binds to MMP1 promoter] (PMID 17157789)
- Estradiol promotes the reaction [ESR1 protein binds to MYC promoter] (PMID 17157789, 19698761)
- Estradiol promotes the reaction [ESR1 protein binds to NCOA1 protein] (PMID 10964929, 16819505, 23665804)
- Estradiol promotes the reaction [ESR1 protein binds to NCOA2 protein] (PMID 10964929, 23665804, 29389661)
- Estradiol promotes the reaction [ESR1 protein binds to NCOA3 protein] (PMID 17157789, 18997820, 23665804)
- Estradiol promotes the reaction [[ESR1 protein binds to NCOA3 protein] which binds to TFF1 promoter] (PMID 17157789)
- Estradiol promotes the reaction [ESR1 protein binds to NCOA6 protein] (PMID 23665804, 29389661, 32088792)
- Estradiol promotes the reaction [ESR1 protein binds to NELFB protein] (PMID 23665804, 32088792)
- Estradiol promotes the reaction [ESR1 protein binds to NFKBIB protein] (PMID 29389661, 32088792)
- Estradiol promotes the reaction [ESR1 protein binds to NKD1 gene] (PMID 17962382)
- Estradiol promotes the reaction [ESR1 protein binds to NR0B1 protein] (PMID 29389661, 32088792)
- Estradiol promotes the reaction [ESR1 protein binds to NR0B2 protein] (PMID 32088792)
- Estradiol promotes the reaction [ESR1 protein binds to NRBF2 protein] (PMID 29389661)
- Estradiol promotes the reaction [ESR1 protein binds to NRIP1 protein] (PMID 23665804, 29389661, 32088792)
- Estradiol promotes the reaction [ESR1 protein binds to NSD1 protein] (PMID 29389661, 32088792)
- Estradiol promotes the reaction [ESR1 protein binds to PAK6 protein] (PMID 32088792)
- Estradiol promotes the reaction [ESR1 protein binds to PELP1 protein] (PMID 23665804, 32088792)
- Estradiol promotes the reaction [ESR1 protein binds to PNRC1 protein] (PMID 29389661, 32088792)
- Estradiol promotes the reaction [ESR1 protein binds to PNRC2 protein] (PMID 23665804)
- Estradiol promotes the reaction [ESR1 protein binds to POU5F1 promoter] (PMID 22132214, 27551335)
- Estradiol promotes the reaction [ESR1 protein binds to PPARGC1A protein] (PMID 29389661, 32088792)
- Estradiol promotes the reaction [ESR1 protein binds to PPARGC1B protein] (PMID 29389661)
- Estradiol promotes the reaction [ESR1 protein binds to PPRC1 protein] (PMID 23665804, 29389661, 32088792)
- Estradiol promotes the reaction [ESR1 protein binds to PRAME protein] (PMID 23665804, 32088792)
- Estradiol promotes the reaction [ESR1 protein binds to PROX1 protein] (PMID 32088792)
- Estradiol promotes the reaction [ESR1 protein binds to PTGS2 promoter] (PMID 17872375)
- Estradiol promotes the reaction [ESR1 protein binds to RBL2 protein] (PMID 29389661)
- Estradiol promotes the reaction [ESR1 protein binds to RORA promoter] (PMID 21359227)
- Estradiol promotes the reaction [ESR1 protein binds to SCAND1 protein] (PMID 32088792)
- Estradiol promotes the reaction [ESR1 protein binds to SERPINB9 protein] (PMID 14617632)
- Estradiol promotes the reaction [ESR1 protein binds to SHC1 protein] (PMID 23094148)
- Estradiol promotes the reaction [ESR1 protein binds to SLC30A9 protein] (PMID 23665804, 29389661)
- Estradiol promotes the reaction [ESR1 protein binds to SOCS3 promoter] (PMID 16055089)
- Estradiol promotes the reaction [ESR1 protein binds to SP1 protein] (PMID 16675542, 23733894)
- Estradiol promotes the reaction [ESR1 protein binds to SPATA13 gene] (PMID 17962382)
- Estradiol promotes the reaction [ESR1 protein binds to TFF1 promoter] (PMID 16972788, 17157789, 17872378)
- Estradiol promotes the reaction [ESR1 protein binds to TFF1 protein] (PMID 14617632)
- Estradiol promotes the reaction [ESR1 protein binds to TFF2 promoter] (PMID 20696891)
- Estradiol promotes the reaction [ESR1 protein binds to TMEM121B gene] (PMID 17962382)
- Estradiol promotes the reaction [ESR1 protein binds to TRIM24 protein] (PMID 32088792)
- Estradiol promotes the reaction [ESR1 protein binds to TRIM24 protein mutant form] (PMID 32088792)
- Estradiol promotes the reaction [ESR1 protein binds to TRIP4 protein] (PMID 32088792)
- Estradiol promotes the reaction [ESR1 protein binds to TRRAP protein] (PMID 23665804)
- Estradiol promotes the reaction [ESR1 protein binds to TRRAP protein mutant form] (PMID 32088792)
- Estradiol promotes the reaction [ESR1 protein binds to TSC22D3 promoter] (PMID 23183181)
- Estradiol promotes the reaction [ESR1 protein binds to TSKU promoter] (PMID 22071320)
- Estradiol promotes the reaction [ESR1 protein binds to TTF1 promoter] (PMID 19698761)
- Estradiol promotes the reaction [ESR1 protein binds to TXNRD1 protein] (PMID 23665804, 29389661, 32088792)
- Estradiol promotes the reaction [ESR1 protein binds to UBE3A protein] (PMID 23665804, 29389661)
- Estradiol promotes the reaction [ESR1 protein binds to WIPI1 protein] (PMID 29389661, 32088792)
- Estradiol promotes the reaction [ESR1 protein binds to XBP1 enhancer] (PMID 20068169)
- Estradiol promotes the reaction [ESR1 protein binds to XBP1 promoter] (PMID 25721606)
- Estradiol promotes the reaction [ESR1 protein binds to ZNHIT3 protein] (PMID 29389661, 32088792)
- Estradiol promotes the reaction [ESR1 protein modified form binds to NCOA1 protein modified form] (PMID 23383871)
- Estradiol promotes the reaction [ESR1 protein modified form binds to NRIP1 protein modified form] (PMID 23383871)
- Estradiol promotes the reaction [ESR1 protein results in increased expression of TNF mRNA] (PMID 23733894)
- Estradiol promotes the reaction [FHL2 protein binds to ESR1 protein] (PMID 15666801)
- Estradiol promotes the reaction [FLNC protein binds to ESR1 protein] (PMID 27156127)
- Estradiol promotes the reaction [GIPC1 protein binds to ESR1 protein] (PMID 27156127)
- Estradiol promotes the reaction [GLUD1 protein binds to ESR1 protein] (PMID 27156127)
- Estradiol promotes the reaction [GNA12 protein binds to ESR1 protein] (PMID 27156127)
- Estradiol promotes the reaction [GNAQ protein binds to ESR1 protein] (PMID 27156127)
- Estradiol promotes the reaction [GNB3 protein binds to ESR1 protein] (PMID 27156127)
- Estradiol promotes the reaction [GPC4 protein binds to ESR1 protein] (PMID 27156127)
- Estradiol promotes the reaction [H1-3 protein binds to ESR1 protein] (PMID 27156127)
- Estradiol promotes the reaction [HSD17B10 protein binds to ESR1 protein] (PMID 27156127)
- Estradiol promotes the reaction [HSPA7 protein binds to ESR1 protein] (PMID 27156127)
- Estradiol promotes the reaction [IDH3A protein binds to ESR1 protein] (PMID 27156127)
- Estradiol promotes the reaction [INF2 protein binds to ESR1 protein] (PMID 27156127)
- Estradiol promotes the reaction [JPT2 protein binds to ESR1 protein] (PMID 27156127)
- Estradiol promotes the reaction [KARS1 protein binds to ESR1 protein] (PMID 27156127)
- Estradiol promotes the reaction [KHDRBS2 protein binds to ESR1 protein] (PMID 27156127)
- Estradiol promotes the reaction [KRT28 protein binds to ESR1 protein] (PMID 27156127)
- Estradiol promotes the reaction [KRT33B protein binds to ESR1 protein] (PMID 27156127)
- Estradiol promotes the reaction [L1CAM-AS1 protein binds to ESR1 protein] (PMID 27156127)
- Estradiol promotes the reaction [lead chloride results in decreased expression of ESR1 mRNA] (PMID 12746304)
- Estradiol promotes the reaction [lead chloride results in decreased expression of ESR1 protein] (PMID 12746304)
- Estradiol promotes the reaction [LMNB2 protein binds to ESR1 protein] (PMID 27156127)
- Estradiol promotes the reaction [LRRFIP1 protein binds to ESR1 protein] (PMID 27156127)
- Estradiol promotes the reaction [MAGOH protein binds to ESR1 protein] (PMID 27156127)
- Estradiol promotes the reaction [MED25 protein binds to ESR1 protein] (PMID 27273787)
- Estradiol promotes the reaction [N4BP3 protein binds to ESR1 protein] (PMID 27156127)
- Estradiol promotes the reaction [NCOA1 protein binds to ESR1 protein] (PMID 17135255, 27156127)
- Estradiol promotes the reaction [NCOA2 protein binds to ESR1 protein] (PMID 15084758)
- Estradiol promotes the reaction [NCOA3 protein binds to ESR1 promoter] (PMID 19620290)
- Estradiol promotes the reaction [NCOA3 protein binds to ESR1 protein] (PMID 27156127)
- Estradiol promotes the reaction [NDUFS3 protein binds to ESR1 protein] (PMID 27156127)
- Estradiol promotes the reaction [NEMF protein binds to ESR1 protein] (PMID 27156127)
- Estradiol promotes the reaction [NTPCR protein binds to ESR1 protein] (PMID 27156127)
- Estradiol promotes the reaction [P2RX4 protein binds to ESR1 protein] (PMID 27156127)
- Estradiol promotes the reaction [PABPN1 protein binds to ESR1 protein] (PMID 27156127)
- Estradiol promotes the reaction [PAPSS1 protein binds to ESR1 protein] (PMID 27156127)
- Estradiol promotes the reaction [PDK3 protein binds to ESR1 protein] (PMID 27156127)
- Estradiol promotes the reaction [PGAM4 protein binds to ESR1 protein] (PMID 27156127)
- Estradiol promotes the reaction [PIAS1 protein binds to ESR1 protein] (PMID 15666801)
- Estradiol promotes the reaction [PLEKHG3 protein binds to ESR1 protein] (PMID 27156127)
- Estradiol promotes the reaction [PSME3 protein binds to ESR1 protein] (PMID 27156127)
- Estradiol promotes the reaction [PUF60 protein binds to ESR1 protein] (PMID 27156127)
- Estradiol promotes the reaction [RABEP1 protein binds to ESR1 protein] (PMID 27156127)
- Estradiol promotes the reaction [RBBP7 protein binds to ESR1 protein] (PMID 27156127)
- Estradiol promotes the reaction [RFFL protein binds to ESR1 protein] (PMID 27156127)
- Estradiol promotes the reaction [SEMG1 protein binds to ESR1 protein] (PMID 27156127)
- Estradiol promotes the reaction [SF1 protein binds to ESR1 protein] (PMID 27156127)
- Estradiol promotes the reaction [SHC1 protein binds to ESR1 protein] (PMID 16024245)
- Estradiol promotes the reaction [SIN3A protein binds to ESR1 promoter] (PMID 19620290)
- Estradiol promotes the reaction [SLC25A1 protein binds to ESR1 protein] (PMID 27156127)
- Estradiol promotes the reaction [SMC4 protein binds to ESR1 protein] (PMID 27156127)
- Estradiol promotes the reaction [SMPDL3B protein binds to ESR1 protein] (PMID 27156127)
- Estradiol promotes the reaction [SMYD1 protein binds to ESR1 protein] (PMID 27156127)
- Estradiol promotes the reaction [SNRPF protein binds to ESR1 protein] (PMID 27156127)
- Estradiol promotes the reaction [SORBS1 protein binds to ESR1 protein] (PMID 27156127)
- Estradiol promotes the reaction [SPAG1 protein binds to ESR1 protein] (PMID 27156127)
- Estradiol promotes the reaction [SPTB protein binds to ESR1 protein] (PMID 27156127)
- Estradiol promotes the reaction [SRPRB protein binds to ESR1 protein] (PMID 27156127)
- Estradiol promotes the reaction [THEM6 protein binds to ESR1 protein] (PMID 27156127)
- Estradiol promotes the reaction [THRAP3 protein binds to ESR1 protein] (PMID 27156127)
- Estradiol promotes the reaction [TMEM205 protein binds to ESR1 protein] (PMID 27156127)
- Estradiol promotes the reaction [TOMM70A protein binds to ESR1 protein] (PMID 27156127)
- Estradiol promotes the reaction [TRIM2 protein binds to ESR1 protein] (PMID 27156127)
- Estradiol promotes the reaction [TSFM protein binds to ESR1 protein] (PMID 27156127)
- Estradiol promotes the reaction [TUBB2A protein binds to ESR1 protein] (PMID 27156127)
- Estradiol promotes the reaction [UBE2I protein binds to ESR1 protein] (PMID 15666801)
- Estradiol promotes the reaction [Vanadates results in decreased expression of ESR1 protein] (PMID 12746304)
- Estradiol promotes the reaction [VIM protein binds to ESR1 protein] (PMID 27156127)
- Estradiol results in increased activity of and affects the localization of ESR1 protein (PMID 21256200)
- Estradiol results in increased activity of and results in increased localization of ESR1 protein (PMID 14754635)
- Estradiol results in increased activity of [ESR1 protein co-treated with ESR2 protein] (PMID 22507746)
- [Estradiol results in increased activity of ESR1 protein] which results in decreased expression of GABRP mRNA (PMID 22403704)
- [Estradiol results in increased activity of ESR1 protein] which results in decreased expression of GSN mRNA (PMID 22403704)
- [Estradiol results in increased activity of ESR1 protein] which results in increased expression of IGFBP4 mRNA (PMID 12399409)
- [Estradiol results in increased activity of ESR1 protein] which results in increased expression of PGR mRNA (PMID 22403704)
- [Estradiol results in increased activity of ESR1 protein] which results in increased expression of SERPINB5 mRNA (PMID 22403704)
- [Estradiol results in increased activity of ESR1 protein] which results in increased expression of SERPINB9 mRNA (PMID 21041310)
- Estradiol results in increased expression of and results in increased phosphorylation of ESR1 protein (PMID 31945389, 35181438)
- Estradiol results in increased phosphorylation of and results in increased activity of and results in increased degradation of ESR1 protein (PMID 24586459)
- [Estradiol results in increased phosphorylation of and results in increased activity of ESR1 protein] which results in increased expression of PGR mRNA (PMID 24586459)
- [Estradiol results in increased phosphorylation of and results in increased activity of ESR1 protein] which results in increased expression of PSEN2 mRNA (PMID 24586459)
- Estradiol results in increased phosphorylation of and results in increased localization of ESR1 protein (PMID 17157789)
- Estriol inhibits the reaction [Estradiol binds to ESR1 protein] (PMID 12127041)
- Estrone inhibits the reaction [Estradiol binds to ESR1 protein] (PMID 12127041)
- Ethinyl Estradiol inhibits the reaction [Estradiol binds to ESR1 protein] (PMID 17559906, 19022364)
- Etoposide inhibits the reaction [Estradiol results in increased activity of ESR1 protein] (PMID 30818834)
- Eugenol inhibits the reaction [Estradiol binds to ESR1 protein] (PMID 12495555)
- fenarimol promotes the reaction [Estradiol results in increased activity of ESR1 protein] (PMID 26812056)
- Fingolimod Hydrochloride inhibits the reaction [Estradiol results in increased expression of ESR1 protein] (PMID 29654831)
- FKBPL protein inhibits the reaction [Estradiol results in increased phosphorylation of ESR1 protein] (PMID 20103631)
- [fludioxonil co-treated with Estradiol] results in decreased expression of ESR1 mRNA (PMID 23436777)
- fludioxonil inhibits the reaction [Estradiol results in increased activity of ESR1 protein] (PMID 26812056)
- fluoranthene promotes the reaction [Estradiol results in increased activity of ESR1 protein] (PMID 12441364)
- fluorene-9-bisphenol inhibits the reaction [[Estradiol co-treated with ESR1 protein] results in increased activity of NCOA2 protein] (PMID 28248286)
- fluorene-9-bisphenol inhibits the reaction [Estradiol results in increased activity of ESR1 protein] (PMID 28248286)
- fluoxastrobin inhibits the reaction [Estradiol results in increased activity of ESR1 protein] (PMID 30818834)
- FOXA1 protein affects the reaction [Estradiol affects the activity of ESR1 protein] (PMID 21151129)
